Drug: Flumoxonide (USAN/INN)
KEGG drug D04212

## Properties
- Formula: C26H34F2O7
- Exact mass: 496.2273
- Mol weight: 496.5408

## Efficacy
- Anti-inflammatory

## Comment
- Adrenocortical steroid

## Cross-references
- CAS: 60135-22-0
- PubChem: 47206158
- LigandBox: D04212
- NIKKAJI: J18.185D
